EC 2.3.1.126: isocitrate O-dihydroxycinnamoyltransferase

Reaction catalysed:
- D-threo-isocitrate + (E)-caffeoyl-CoA = 2-[(E)-caffeoyl]-D-threo-isocitrate(3-) + CoA
Comments:
- Feruloyl-CoA and 4-coumaroyl-CoA can also act as donors.
Class: Transferases (EC 2.-.-.-) > Acyltransferases (EC 2.3.-.-) > Transferring groups other than amino-acyl groups (EC 2.3.1.-)
Rhea reactions: D-threo-isocitrate + (E)-caffeoyl-CoA = 2-[(E)-caffeoyl]-D-threo-isocitrate(3-) + CoA (RHEA:20756)
